The role of sphingosine (SPH) in controlling the transactivation potential of steroidogenic factor 1 (SF-1)
Nuclear Sphingolipid Metabolism. Natasha C. Lucki, et al. Annu Rev Physiol. ;74:131-151. PMC3981831, F5

Model for the role of sphingosine (SPH) in controlling the transactivation potential of steroidogenic factor 1 (SF-1). Under basal conditions, SPH is bound to SF-1 and corepressory proteins. Adrenocorticotropin hormone (ACTH) signaling activates protein kinase A (PKA), which promotes the release of SPH from the receptor’s ligand-binding pocket. Concomitantly, activation of the ACTH/cAMP pathway increases nuclear diacylglycerol kinase (DGK) activity, leading to increased phosphatidic acid (PA) biosynthesis. PA binding to SF-1 activates the receptor, thereby facilitating the recruitment of coactivator proteins and enabling interaction with the promoters of target genes. Abbreviations: GCN5, general control of amino acid synthesis protein 5; HDAC, histone deacetylase; PSF, polypyrimidine tract–binding protein–associated splicing factor; Sin3A, Sin3 homolog A; SMRT, silencing mediator for retinoid of thyroid hormone receptors; SRC1, steroid receptor coactivator 1.
